Caption: Canonical signaling pathways activated by the EP receptors for PGE2. EP1 activates phospholipase C (PLC), resulting in the production of 1,2-diacylglycerol (DAG) and inositol 1,4,5-trisphosphate (IP3). DAG activates protein kinase C (PKC) while IP3 mobilizes Ca2+. EP2 activates adenylate cyclase (AC) which results in elevated cAMP synthesis and protein kinase A (PKA) activation. EP3 negatively regulates AC and thus cAMP levels are reduced. EP4 activates both the AC/cAMP pathway and the PI3K/AKT pathway. The activation of these signaling pathways by the EP receptors in skin results in biological changes that are associated with the promotion and progression of NMSC
Paper: The role of the EP receptors for prostaglandin E2 in skin and skin cancer. J. E. Rundhaug, et al. Cancer Metastasis Rev. 2011 Dec;30(3-4):465-480. PMC3236828, F1
Pathway figure: Canonical signaling pathways activated by the EP receptors for PGE2
